COL9A3: pathway-derived functional interactions
Reactome functional interaction network. Organism: Homo sapiens.

- COL9A3 acts on [catalysis, same complex] FYN.
- COL9A3 is acted on by [catalysis, same complex, shared input] PTK2, PTK2B.
- COL9A3 is acted on by [catalysis] CRTAP, MMP13, MMP3, P3H1, PPIB.
- COL9A3 is functionally linked, without direction, to [same complex, shared input] ACTB, ACTBL2, ACTG1, ACTN1, ACTN2, ACTN4, CAV1, COL9A1, COL9A2, DMBT1, FLNA, FLNB, ITGA1, ITGA10, ITGA11, ITGA2, ITGA2B, ITGA3, ITGA4, ITGA5, ITGA6, ITGA7, ITGA8, ITGA9, ITGAD, ITGAE, ITGAL, ITGAM, ITGAV, ITGAX, ITGB1, ITGB2, ITGB4, ITGB5, ITGB6, ITGB7, ITGB8, ITGBL1, NCAM1, PDGFA, PDGFB, SERPINH1, VCL.
- COL9A3 is functionally linked, without direction, to [same complex] FN1, LAMA1, LAMA2, LAMA3, LAMA4, LAMA5, LAMB1, LAMB2, LAMB3, LAMB4, LAMC1, LAMC2, LAMC3, NTN4.
- COL9A3 is functionally linked, without direction, to [shared input] LIMS1, PARVA, PARVB.